Organism: Homo sapiens
Source: UniProt keyword, keyword

Members (18):
1. ADAMTS2, AEBP1, B3GALT6, B4GALT7, C1R, C1S, CHST14, COL1A1, COL1A2, COL3A1, COL5A1, COL5A2, DSE, FKBP14, PLOD1, SLC39A13, THBS2, TNXB

Category: Ehlers-Danlos syndrome